EC 2.7.1.103: viomycin kinase

Other names: capreomycin phosphotransferase; viomycin phosphotransferase
Class: Transferases (EC 2.-.-.-) > Transferring phosphorus-containing groups (EC 2.7.-.-) > Phosphotransferases with an alcohol group as acceptor (EC 2.7.1.-)
Reaction catalysed:
- viomycin + ATP = O-phosphoviomycin + ADP + H(+)
Rhea reactions: viomycin + ATP = O-phosphoviomycin + ADP + H(+) (RHEA:20509)
Comments:
- Also acts on capreomycins.
- A serine residue in the peptide antibiotics acts as phosphate-acceptor.

Swiss-Prot proteins (1 in 1 organisms):
- Streptomyces vinaceus: vph (P18623)
